MNXR133550: glycogen phosphorylase

Reaction: alpha-maltotetraose (MNXM1104617) + alpha-2-Deoxyglucose 1-phosphate (MNXM164509) = alpha-1,4-(2-Deoxyglucosyl)-(glucose)4 (MNXM164508) + phosphate (MNXM9)
Not balanced or not checked.
EC numbers: 2.4.1.1 (glycogen phosphorylase)

The same reaction in each source database:
- SABIO-RK 7924: Phosphate + alpha-1,4-(2-Deoxyglucosyl)-(glucose)4 = Maltotetraose + alpha-2-Deoxyglucose 1-phosphate
